Effector-mediated inflammation
The interplay between Salmonella and host: Mechanisms and strategies for bacterial survival. Hongyu Zhao, et al. Cell Insight. 2025 Apr;4(2). PMC11964643, F2

Effector-mediated inflammation.Salmonella uses T3SS effectors to directly stimulate innate immune responses in epithelial cells without activating actual innate immune receptors (depicted in green). SopE, SopE2, and SopB activate Cdc42, which in turn activates PAK1, leading to the formation of a signaling complex with TRAF6 and TAK1, ultimately resulting in the production of pro-inflammatory cytokines. SopA stimulates pro-inflammatory signaling by ubiquitinating the host E3 ubiquitin ligases TRIM56 and TRIM65, resulting in the production of pro-inflammatory cytokines and the expression of ΙFN-β. SopD amplifies inflammatory responses by antagonizing Rab8-dependent anti-inflammatory signaling pathways through its GAP activity toward Rab8. To maintain host cell homeostasis, Salmonella has evolved specific mechanisms to reduce inflammatory responses via its T3SS effectors (depicted in red). Some effectors antagonize pro-inflammatory pathways, including SptP, which utilizes its GAP activity to inactivate Cdc42 and Rac1; PipA, GtgA, and GogA, which cleave the NF-κB transcription factors RELA and RELB; SseK1, SseK2, and SseK3, which inhibit NF-κB signaling by transferring N-acetylglucosamine to specific arginine residues in the death structural domains; GogB, which prevents host SCF E3 ubiquitin ligase from degrading IκB to inhibit NF-κB signaling; SpvD, which impairs nuclear translocation of p65, thereby inhibiting the inflammatory response; IpaJ, which inhibits the activation of the MAPK signaling pathway; AvrA, which inhibits JNK signaling through acetylation of MAPKKs MKK4 and MKK7 and also exerts its inhibitory function on the NF-κB signaling pathway and SpvC, which inhibits the activation of ERK1, ERK2, and p38, leading to the cessation of downstream pro-inflammatory signaling and cytokine productions. Effectors can also inhibit inflammation by directly activating anti-inflammatory signaling pathways. These include SopB, which utilizes its phosphatidylinositol phosphatase activity to exert anti-inflammatory effects, triggering a signaling cascade involving PI3K, PDK1, and mTORC2. SopD activates Rab8-dependent PI3K-PKB-mTOR anti-inflammatory signaling cascades by stimulating the dissociation of Rab8 from its cognate GDP-dissociation inhibitor (GDI), thereby suppressing inflammation. SteE targets signal transducer and activator of transcription 3 (STAT3) to positively regulate anti-inflammatory signaling. Interestingly, SopB and SopD are two effectors that exhibit both anti-inflammatory and pro-inflammatory activities. Created in https://BioRender.com

Automatic matches of the figure's words to Homo sapiens gene names (unchecked): TRIM65, CDC42, PAK1, TRAF6, NLRC4, STAT3, TRIM56
